A compound

## Properties
- Formula: C6H13NO8S
- Exact mass: 259.0362
- Mol weight: 259.24

## Reactions
- this compound + H2O <=> D-Glucosamine + Sulfate (R01963, EC 3.10.1.1)
- N,6-O-Disulfo-D-glucosamine + H2O <=> this compound + Sulfate (R03216, EC 3.1.6.11)

This compound is N-Sulfo-D-glucosamine.
KEGG compound C01075

## Cross-references
- PubChem: 4313
- ChEBI: 16702
- PDB-CCD: GNS[PDBj]
- NIKKAJI: J1.781.278E
